Pathway figure: Metabolic Signature of Sun Exposed Skin Suggests Catabolic Pathway Overweighs Anabolic Pathway
Paper: Metabolic Signature of Sun Exposed Skin Suggests Catabolic Pathway Overweighs Anabolic Pathway. Manpreet Randhawa, et al. PLoS One. 2014;9(3):e90367. PMC3946127, F5

Caption: This figures details the levels of various metabolites that were detected in the pathaway. Red arrow indicates higher levels, green arrow indicates lower levels and black arrow indicates no change in the levels of the metabolite.
